Pathway figure: Interplay of DAMPs, TLR4, and proinflammatory cytokines in pulmonary fibrosis
Paper: The interplay of DAMPs, TLR4, and proinflammatory cytokines in pulmonary fibrosis. Siavash Bolourani, et al. J Mol Med (Berl). 2021;99(10):1373-1384. PMC8277227, F1
Automatic matches of the figure's words to Homo sapiens gene names (unchecked): MYD88, HMGB1, IL1B

Caption: The interplay of DAMPs, TLR4, and proinflammatory cytokines in pulmonary fibrosis centered around macrophages and fibroblasts. (1) Injury to the cells either from a viral infection, chemical/mechanical trauma, or immune-mediated damage causes the release of DAMPs in the microenvironment. (2) DAMPs stimulate and activate macrophages and fibroblasts through a TLR4-MD2 → MyD88-mediated pathway. (3) Activated macrophages release proinflammatory cytokines such as TNF-α, IL-17, and IL-1β in the tissue microenvironment that, (4) along with TGF-β, activate fibroblasts to become profibrotic and deposit collagen and ECM components like fibronectin and tenascin-C. This causes stiffness of ECM and oxidative stress in the microenvironment, which (5) causes the release of more DAMPs leading to the vicious cycle of pulmonary fibrosis. DAMP, damage-associated molecular patterns; HMGB1, high-mobility group box 1; eCIRP, extracellular cold-inducible RNA-binding protein; HSPB5, heat shock protein B5; TLR4, Toll-like-receptor 4; MD2, myeloid differentiation factor 2; MyD88, myeloid differentiation primary response 88; NF-κB, nuclear factor kappa-light-chain-enhancer of activated B cells; ECM, extracellular matrix
